L-histidine biosynthesis in Candida glabrata (strain ATCC 2001 / BCRC 20586 / JCM 3761 / NBRC 0622 / NRRL Y-65 / CBS 138) (Yeast) (Nakaseomyces glabratus)

Class: Amino-acid biosynthesis

Sub-pathway: L-histidine from 5-phospho-alpha-D-ribose 1-diphosphate
Step 1 of 9: ATP phosphoribosyltransferase, gene HIS1 (CAGL0L00759g), UniProt Q6FLT7, EC 2.4.2.17
  1-(5-phospho-beta-D-ribosyl)-ATP + diphosphate = 5-phospho-alpha-D-ribose 1-diphosphate + ATP [RHEA:18473]
  Location: Cytoplasm
  Function: Catalyzes the condensation of ATP and 5-phosphoribose 1-diphosphate to form N'-(5'-phosphoribosyl)-ATP (PR-ATP). Has a crucial role in the pathway because the rate of histidine biosynthesis seems to be controlled primarily by regulation of the enzymatic activity (By similarity).
Step 4 of 9: 1-(5-phosphoribosyl)-5-[(5-phosphoribosylamino)methylideneamino] imidazole-4-carboxamide isomerase, gene HIS6 (CAGL0J02398g), UniProt Q6FPN5, EC 5.3.1.16
  1-(5-phospho-beta-D-ribosyl)-5-[(5-phospho-beta-D-ribosylamino)methylideneamino]imidazole-4-carboxamide = 5-[(5-phospho-1-deoxy-D-ribulos-1-ylimino)methylamino]-1-(5-phospho-beta-D-ribosyl)imidazole-4-carboxamide [RHEA:15469]
  Location: Cytoplasm
Step 6 of 9: Imidazoleglycerol-phosphate dehydratase, gene HIS3 (CAGL0L02937g), UniProt Q12578, EC 4.2.1.19
  D-erythro-1-(imidazol-4-yl)glycerol 3-phosphate = 3-(imidazol-4-yl)-2-oxopropyl phosphate + H2O [RHEA:11040]
